A KEGG ortholog group

Functional classification:
  KEGG Orthology (KO) > Not Included in Pathway or Brite > Unclassified: genetic information processing > Viral proteins

This ortholog is Herelleviridae head maturation protease.
KEGG ortholog K27771
